MNXR171675: reaction in the MetaNetX namespace

Reaction: (11Z,14Z)-eicosadienoate (MNXM1106188) + O2 (MNXM735438) = (15S)-hydroperoxy-(11Z,13E)-eicosadienoate (MNXM33491)
Mass and charge balanced.
Compounds:
- (11Z,14Z)-eicosadienoate (MNXM1106188; chebi:77220), C20H35O2, charge -1, SMILES CCCCC/C=C\C/C=C\CCCCCCCCCC(=O)[O-]
- O2 (MNXM735438; chebi:15379), O2, charge 0, SMILES O=O
- (15S)-hydroperoxy-(11Z,13E)-eicosadienoate (MNXM33491; chebi:144832), C20H35O4, charge -1, SMILES CCCCC[C@@H](/C=C/C=C\CCCCCCCCCC(=O)[O-])OO

The same reaction in each source database:
- Rhea 61572: (11Z,14Z)-eicosadienoate + O2 = (15S)-hydroperoxy-(11Z,13E)-eicosadienoate
